Pathway figure: Tumor microenvironment shapes NK cell metabolism and effector functions
Paper: NK Cell Metabolism and Tumor Microenvironment. Iñigo Terrén, et al. Front Immunol. 2019;10:2278. PMC6769035, F1
Candidate Homo sapiens genes, from OCR of the figure and alias matching: MTOR, FBP1, AR
Candidate Mus musculus genes, from OCR of the figure and alias matching: Mtor, Fbp1, Os, Ar

Caption: Tumor microenvironment shapes NK cell metabolism and effector functions. (A) Schematic representation of multiple factors that modulate NK cell metabolism (black), and factors that modulate metabolism and/or negatively affect effector functions (red). NK cells compete for nutrients against tumor and myeloid-derived suppressor cells (MDSCs). Tumor cells consume large amounts of glucose and produce lactate, which is transported into NK cells through the SLC16A1 and SLC16A3 transporters, impairing ATP production. Tumor cells also generate extracellular adenosine through the ectonucleotidases CD39 and CD73. Extracellular adenosine inhibits NK cell oxidative phosphorylation (OXPHOS) and glycolytic capacity. Additionally, tumor cells increase amino acid consumption and MDSCs upregulate arginase, IDO, and iNOS enzymes, thus generating an amino acid depleted environment and releasing the immunosuppressive metabolites NO and L-kynurenine. Some amino acids and their transport are necessary to sustain mTOR and cMyc signaling, which promote glycolysis. Moreover, mTOR signaling can be also impaired by TGF-β secreted by tumor cells and MDSCs. The glycolytic pathway can be also modulated by the FBP1 enzyme, which is found to be upregulated in the tumor-infiltrating NK cells of some cancers. Finally, high oxygen consumption by tumor cells and disorganized vascularization can generate hypoxic regions. Hypoxia impairs NK cell effector functions, but also sustains HIF1α, which promotes glycolytic metabolism. Solid lines: release or uptake of different nutrients, metabolites, and other factors. Dashed lines: metabolic processing of substrates. Dotted lines: factors that promote or sustain (green lines), or inhibit (red lines), specific pathways. (B) A schematic representation of several metabolites and other factors present in the TME that limit NK cell effector functions.
